glcea (ZFIN:ZDB-GENE-040630-9)
Organism: Danio rerio
Type: Gene Ontology causal activity model

Annotated activities:
- glcea has heparosan-N-sulfate-glucuronate 5-epimerase activity [PMID 16156897]
- glcea acts causally upstream of or within heparan sulfate proteoglycan metabolic process [PMID 16156897]
- glcea acts causally upstream of or within dorsal/ventral axis specification [PMID 16156897]
Other statements:
- glcea (located in membrane) [PMID 16156897]